OBSCN (Homo sapiens): relations recorded in PhosphoSitePlus

OBSCN has its phosphorylation controlled by STK3 [PMID 37079638].